RHEA:44388: 1-heptadecanoyl-sn-glycero-3-phosphate + tetradecanoyl-CoA = 1-heptadecanoyl-2-tetradecanoyl-sn-glycero-3-phosphate + CoA

Left side:
- 1-heptadecanoyl-sn-glycero-3-phosphate [1-heptadecanoyl-sn-glycero-3-phosphate(2−)]: CHEBI:74554; formula C20H39O7P, charge -2; SMILES CCCCCCCCCCCCCCCCC(=O)OC[C@@H](O)COP(=O)([O-])[O-]
- tetradecanoyl-CoA [myristoyl-CoA(4−)]: CHEBI:57385; formula C35H58N7O17P3S, charge -4; SMILES CCCCCCCCCCCCCC(=O)SCCNC(=O)CCNC(=O)[C@H](O)C(C)(C)COP(=O)([O-])OP(=O)([O-])OC[C@H]1O[C@@H](n2cnc3c(N)ncnc32)[C@H](O)[C@@H]1OP(=O)([O-])[O-]
Right side:
- 1-heptadecanoyl-2-tetradecanoyl-sn-glycero-3-phosphate [1-heptadecanoyl-2-myristoyl-sn-glycero-3-phosphate(2−)]: CHEBI:84428; formula C34H65O8P, charge -2; SMILES CCCCCCCCCCCCCCCCC(=O)OC[C@H](COP(=O)([O-])[O-])OC(=O)CCCCCCCCCCCCC
- CoA [coenzyme A(4−)]: CHEBI:57287; formula C21H32N7O16P3S, charge -4; SMILES CC(C)(COP(=O)([O-])OP(=O)([O-])OC[C@H]1O[C@@H](n2cnc3c(N)ncnc32)[C@H](O)[C@@H]1OP(=O)([O-])[O-])[C@@H](O)C(=O)NCCC(=O)NCCS
Reaction SMILES (left to right): CCCCCCCCCCCCCCCCC(=O)OC[C@@H](O)COP(=O)([O-])[O-].CCCCCCCCCCCCCC(=O)SCCNC(=O)CCNC(=O)[C@H](O)C(C)(C)COP(=O)([O-])OP(=O)([O-])OC[C@H]1O[C@@H](N2C=NC3=C2N=CN=C3N)[C@H](O)[C@@H]1OP(=O)([O-])[O-]>>CCCCCCCCCCCCCCCCC(=O)OC[C@H](COP(=O)([O-])[O-])OC(=O)CCCCCCCCCCCCC.CC(C)(COP(=O)([O-])OP(=O)([O-])OC[C@H]1O[C@@H](N2C=NC3=C2N=CN=C3N)[C@H](O)[C@@H]1OP(=O)([O-])[O-])[C@@H](O)C(=O)NCCC(=O)NCCS
Status: approved, chemically balanced.

Enzymes curated in Swiss-Prot (2 proteins, 1 organisms):
- Saccharomyces cerevisiae (strain ATCC 204508 / S288c) (Baker's yeast): SLC1, 1-acyl-sn-glycerol-3-phosphate acyltransferase (P33333; physiological direction left-to-right; experimental; PMID:20694142); CST26, 2-acyl-1-lysophosphatidylinositol acyltransferase (P38226; physiological direction left-to-right; experimental; PMID:20694142)

Literature: PMID:20694142
